Possible Homo sapiens genes, matched automatically to the figure's text: EGFR, AN, PTEN, BRAF, MTOR, PRIMA1

Caption: The frequency of genetic amplifications (red), mutations and deletions (blue) are indicated in percentages. For each target molecule, a summary of the genetic biomarkers and its status of predicting sensitivity or resistance is given.
Paper: Genetic biomarkers of drug response for small-molecule therapeutics targeting the RTK/Ras/PI3K, p53 or Rb pathway in glioblastoma. Subramanian Venkatesan, et al. CNS Oncol. 2016 Apr;5(2):77-90. PMC6047437, F1
Pathway figure: Genetic biomarkers of drug response for small-molecule therapeutics targeting the RTK/Ras/PI3K, p53 or Rb pathway in glioblastoma
